RNF2: innate immunity interactions (part 2 of 2)
Curated in InnateDB. Organism: Homo sapiens.

- RNF2 (RING1B) physically associates with PABPC4 (physical association). anti bait coimmunoprecipitation, epithelial cell, prostate gland, PMID 24457600
- RNF2 (RING1B) physically associates with PARP12 (physical association). coimmunoprecipitation, epithelial cell, prostate gland, PMID 24457600
- RNF2 (RING1B) physically associates with PCGF1 (physical association). anti bait coimmunoprecipitation, epithelial cell, prostate gland, PMID 24457600
- RNF2 (RING1B) physically associates with PCGF2 (physical association). anti bait coimmunoprecipitation, epithelial cell, prostate gland, PMID 24457600
- RNF2 (RING1B) physically associates with PCGF3 (physical association). anti bait coimmunoprecipitation, epithelial cell, prostate gland, PMID 24457600
- RNF2 (RING1B) physically associates with PCGF5 (physical association). anti bait coimmunoprecipitation, epithelial cell, prostate gland, PMID 24457600
- RNF2 (RING1B) physically associates with PCGF6 (physical association). anti bait coimmunoprecipitation, epithelial cell, prostate gland, PMID 24457600
- RNF2 (RING1B) physically associates with PDCD11 (physical association). anti bait coimmunoprecipitation, epithelial cell, prostate gland, PMID 24457600
- RNF2 (RING1B) physically associates with PDE4DIP (physical association). anti bait coimmunoprecipitation, epithelial cell, prostate gland, PMID 24457600
- RNF2 (RING1B) physically associates with PDLIM5 (physical association). anti bait coimmunoprecipitation, epithelial cell, prostate gland, PMID 24457600
- RNF2 (RING1B) physically associates with PDS5B (physical association). anti bait coimmunoprecipitation, epithelial cell, prostate gland, PMID 24457600
- RNF2 (RING1B) physically associates with PES1 (physical association). anti bait coimmunoprecipitation, epithelial cell, prostate gland, PMID 24457600
- RNF2 (RING1B) physically associates with PFKL (physical association). coimmunoprecipitation, epithelial cell, prostate gland, PMID 24457600
- RNF2 (RING1B) physically associates with PGAM5 (physical association). anti bait coimmunoprecipitation, epithelial cell, prostate gland, PMID 24457600
- RNF2 (RING1B) physically associates with PHB (physical association). coimmunoprecipitation, epithelial cell, prostate gland, PMID 24457600
- RNF2 (RING1B) physically associates with PHB2 (physical association). anti bait coimmunoprecipitation, epithelial cell, prostate gland, PMID 24457600
- RNF2 (RING1B) physically associates with PHC2 (physical association). anti bait coimmunoprecipitation, epithelial cell, prostate gland, PMID 24457600
- RNF2 (RING1B) physically associates with PHC3 (physical association). anti bait coimmunoprecipitation, epithelial cell, prostate gland, PMID 24457600
- RNF2 (RING1B) physically associates with PHF5A (physical association). coimmunoprecipitation, epithelial cell, prostate gland, PMID 24457600
- RNF2 (RING1B) physically associates with PHGDH (physical association). anti bait coimmunoprecipitation, epithelial cell, prostate gland, PMID 24457600
- RNF2 (RING1B) physically associates with PLAA (physical association). anti bait coimmunoprecipitation, epithelial cell, prostate gland, PMID 24457600
- RNF2 (RING1B) physically associates with PNO1 (physical association). coimmunoprecipitation, epithelial cell, prostate gland, PMID 24457600
- RNF2 (RING1B) physically associates with POGZ (physical association). anti bait coimmunoprecipitation, epithelial cell, prostate gland, PMID 24457600
- RNF2 (RING1B) physically associates with POLR1A (physical association). anti bait coimmunoprecipitation, epithelial cell, prostate gland, PMID 24457600
- RNF2 (RING1B) physically associates with POLR2B (physical association). anti bait coimmunoprecipitation, epithelial cell, prostate gland, PMID 24457600
- RNF2 (RING1B) physically associates with POLR2E (physical association). coimmunoprecipitation, epithelial cell, prostate gland, PMID 24457600
- RNF2 (RING1B) physically associates with POLR2H (physical association). anti bait coimmunoprecipitation, epithelial cell, prostate gland, PMID 24457600
- RNF2 (RING1B) physically associates with PPAN (physical association). coimmunoprecipitation, epithelial cell, prostate gland, PMID 24457600
- RNF2 (RING1B) physically associates with PPP6C (physical association). coimmunoprecipitation, epithelial cell, prostate gland, PMID 24457600
- RNF2 (RING1B) physically associates with PRPF19 (physical association). coimmunoprecipitation, epithelial cell, prostate gland, PMID 24457600
- RNF2 (RING1B) physically associates with PRPF8 (physical association). anti bait coimmunoprecipitation, epithelial cell, prostate gland, PMID 24457600
- RNF2 (RING1B) physically associates with PTBP1 (physical association). anti bait coimmunoprecipitation, epithelial cell, prostate gland, PMID 24457600
- RNF2 (RING1B) physically associates with PURB (physical association). coimmunoprecipitation, epithelial cell, prostate gland, PMID 24457600
- RNF2 (RING1B) physically associates with PWP1 (physical association). anti bait coimmunoprecipitation, epithelial cell, prostate gland, PMID 24457600
- RNF2 (RING1B) physically associates with PWP2 (physical association). anti bait coimmunoprecipitation, epithelial cell, prostate gland, PMID 24457600
- RNF2 (RING1B) physically associates with PYCR1 (physical association). anti bait coimmunoprecipitation, epithelial cell, prostate gland, PMID 24457600
- RNF2 (RING1B) physically associates with RAB10 (physical association). coimmunoprecipitation, epithelial cell, prostate gland, PMID 24457600
- RNF2 (RING1B) physically associates with RAD21 (physical association). anti bait coimmunoprecipitation, epithelial cell, prostate gland, PMID 24457600
- RNF2 (RING1B) physically associates with RALY (physical association). coimmunoprecipitation, epithelial cell, prostate gland, PMID 24457600
- RNF2 (RING1B) physically associates with RAN (physical association). anti bait coimmunoprecipitation, epithelial cell, prostate gland, PMID 24457600
- RNF2 (RING1B) physically associates with RANBP2 (physical association). anti bait coimmunoprecipitation, epithelial cell, prostate gland, PMID 24457600
- RNF2 (RING1B) physically associates with RANGAP1 (physical association). anti bait coimmunoprecipitation, epithelial cell, prostate gland, PMID 24457600
- RNF2 (RING1B) physically associates with RBBP4 (physical association). anti bait coimmunoprecipitation, epithelial cell, prostate gland, PMID 24457600
- RNF2 (RING1B) physically associates with RBM14 (physical association). anti bait coimmunoprecipitation, epithelial cell, prostate gland, PMID 24457600
- RNF2 (RING1B) physically associates with RBM28 (physical association). anti bait coimmunoprecipitation, epithelial cell, prostate gland, PMID 24457600
- RNF2 (RING1B) physically associates with RBM39 (physical association). anti bait coimmunoprecipitation, epithelial cell, prostate gland, PMID 24457600
- RNF2 (RING1B) physically associates with RBM47 (physical association). anti bait coimmunoprecipitation, epithelial cell, prostate gland, PMID 24457600
- RNF2 (RING1B) physically associates with RBM5 (physical association). anti bait coimmunoprecipitation, epithelial cell, prostate gland, PMID 24457600
- RNF2 (RING1B) physically associates with RBM8A (physical association). anti bait coimmunoprecipitation, epithelial cell, prostate gland, PMID 24457600
- RNF2 (RING1B) physically associates with RBMX (physical association). anti bait coimmunoprecipitation, epithelial cell, prostate gland, PMID 24457600
- RNF2 (RING1B) physically associates with RCC1 (physical association). anti bait coimmunoprecipitation, epithelial cell, prostate gland, PMID 24457600
- RNF2 (RING1B) physically associates with RCN1 (physical association). coimmunoprecipitation, epithelial cell, prostate gland, PMID 24457600
- RNF2 (RING1B) physically associates with RELA (physical association). anti bait coimmunoprecipitation, epithelial cell, prostate gland, PMID 24457600
- RNF2 (RING1B) physically associates with REPIN1 (physical association). anti bait coimmunoprecipitation, epithelial cell, prostate gland, PMID 24457600
- RNF2 (RING1B) physically associates with RER1 (physical association). coimmunoprecipitation, epithelial cell, prostate gland, PMID 24457600
- RNF2 (RING1B) physically associates with RFC4 (physical association). anti bait coimmunoprecipitation, epithelial cell, prostate gland, PMID 24457600
- RNF2 (RING1B) physically associates with RHOT2 (physical association). coimmunoprecipitation, epithelial cell, prostate gland, PMID 24457600
- RNF2 (RING1B) physically associates with RING1 (physical association). anti bait coimmunoprecipitation, epithelial cell, prostate gland, PMID 24457600
- RNF2 (RING1B) physically associates with RNF114 (physical association). coimmunoprecipitation, epithelial cell, prostate gland, PMID 24457600
- RNF2 (RING1B) physically associates with RNF222 (physical association). anti bait coimmunoprecipitation, epithelial cell, prostate gland, PMID 24457600
- RNF2 (RING1B) physically associates with RPF2 (physical association). coimmunoprecipitation, epithelial cell, prostate gland, PMID 24457600
- RNF2 (RING1B) physically associates with RPL10 (physical association). anti bait coimmunoprecipitation, epithelial cell, prostate gland, PMID 24457600
- RNF2 (RING1B) physically associates with RPL10A (physical association). anti bait coimmunoprecipitation, epithelial cell, prostate gland, PMID 24457600
- RNF2 (RING1B) physically associates with RPL13A (physical association). anti bait coimmunoprecipitation, epithelial cell, prostate gland, PMID 24457600
- RNF2 (RING1B) physically associates with RPL14 (physical association). anti bait coimmunoprecipitation, epithelial cell, prostate gland, PMID 24457600
- RNF2 (RING1B) physically associates with RPL15 (physical association). anti bait coimmunoprecipitation, epithelial cell, prostate gland, PMID 24457600
- RNF2 (RING1B) physically associates with RPL17 (physical association). anti bait coimmunoprecipitation, epithelial cell, prostate gland, PMID 24457600
- RNF2 (RING1B) physically associates with RPL18A (physical association). anti bait coimmunoprecipitation, epithelial cell, prostate gland, PMID 24457600
- RNF2 (RING1B) physically associates with RPL19 (physical association). anti bait coimmunoprecipitation, epithelial cell, prostate gland, PMID 24457600
- RNF2 (RING1B) physically associates with RPL21 (physical association). anti bait coimmunoprecipitation, epithelial cell, prostate gland, PMID 24457600
- RNF2 (RING1B) physically associates with RPL22 (physical association). coimmunoprecipitation, epithelial cell, prostate gland, PMID 24457600
- RNF2 (RING1B) physically associates with RPL23A (physical association). anti bait coimmunoprecipitation, epithelial cell, prostate gland, PMID 24457600
- RNF2 (RING1B) physically associates with RPL24 (physical association). anti bait coimmunoprecipitation, epithelial cell, prostate gland, PMID 24457600
- RNF2 (RING1B) physically associates with RPL26 (physical association). anti bait coimmunoprecipitation, epithelial cell, prostate gland, PMID 24457600
- RNF2 (RING1B) physically associates with RPL27 (physical association). anti bait coimmunoprecipitation, epithelial cell, prostate gland, PMID 24457600
- RNF2 (RING1B) physically associates with RPL27A (physical association). anti bait coimmunoprecipitation, epithelial cell, prostate gland, PMID 24457600
- RNF2 (RING1B) physically associates with RPL28 (physical association). anti bait coimmunoprecipitation, epithelial cell, prostate gland, PMID 24457600
- RNF2 (RING1B) physically associates with RPL29 (physical association). anti bait coimmunoprecipitation, epithelial cell, prostate gland, PMID 24457600
- RNF2 (RING1B) physically associates with RPL3 (physical association). anti bait coimmunoprecipitation, epithelial cell, prostate gland, PMID 24457600
- RNF2 (RING1B) physically associates with RPL31 (physical association). anti bait coimmunoprecipitation, epithelial cell, prostate gland, PMID 24457600
- RNF2 (RING1B) physically associates with RPL32 (physical association). anti bait coimmunoprecipitation, epithelial cell, prostate gland, PMID 24457600
- RNF2 (RING1B) physically associates with RPL34 (physical association). anti bait coimmunoprecipitation, epithelial cell, prostate gland, PMID 24457600
- RNF2 (RING1B) physically associates with RPL36 (physical association). anti bait coimmunoprecipitation, epithelial cell, prostate gland, PMID 24457600
- RNF2 (RING1B) physically associates with RPL38 (physical association). coimmunoprecipitation, epithelial cell, prostate gland, PMID 24457600
- RNF2 (RING1B) physically associates with RPL4 (physical association). anti bait coimmunoprecipitation, epithelial cell, prostate gland, PMID 24457600
- RNF2 (RING1B) physically associates with RPL6 (physical association). anti bait coimmunoprecipitation, epithelial cell, prostate gland, PMID 24457600
- RNF2 (RING1B) physically associates with RPL7 (physical association). anti bait coimmunoprecipitation, epithelial cell, prostate gland, PMID 24457600
- RNF2 (RING1B) physically associates with RPL7A (physical association). anti bait coimmunoprecipitation, epithelial cell, prostate gland, PMID 24457600
- RNF2 (RING1B) physically associates with RPL7L1 (physical association). coimmunoprecipitation, epithelial cell, prostate gland, PMID 24457600
- RNF2 (RING1B) physically associates with RPLP1 (physical association). anti bait coimmunoprecipitation, epithelial cell, prostate gland, PMID 24457600
- RNF2 (RING1B) physically associates with RPN1 (physical association). anti bait coimmunoprecipitation, epithelial cell, prostate gland, PMID 24457600
- RNF2 (RING1B) physically associates with RPS10 (physical association). anti bait coimmunoprecipitation, epithelial cell, prostate gland, PMID 24457600
- RNF2 (RING1B) physically associates with RPS11 (physical association). anti bait coimmunoprecipitation, epithelial cell, prostate gland, PMID 24457600
- RNF2 (RING1B) physically associates with RPS12 (physical association). coimmunoprecipitation, epithelial cell, prostate gland, PMID 24457600
- RNF2 (RING1B) physically associates with RPS13 (physical association). anti bait coimmunoprecipitation, epithelial cell, prostate gland, PMID 24457600
- RNF2 (RING1B) physically associates with RPS15 (physical association). coimmunoprecipitation, epithelial cell, prostate gland, PMID 24457600
- RNF2 (RING1B) physically associates with RPS15A (physical association). anti bait coimmunoprecipitation, epithelial cell, prostate gland, PMID 24457600
- RNF2 (RING1B) physically associates with RPS17L (physical association). anti bait coimmunoprecipitation, epithelial cell, prostate gland, PMID 24457600
- RNF2 (RING1B) physically associates with RPS19 (physical association). anti bait coimmunoprecipitation, epithelial cell, prostate gland, PMID 24457600
- RNF2 (RING1B) physically associates with RPS19BP1 (physical association). coimmunoprecipitation, epithelial cell, prostate gland, PMID 24457600
- RNF2 (RING1B) physically associates with RPS2 (physical association). anti bait coimmunoprecipitation, epithelial cell, prostate gland, PMID 24457600
- RNF2 (RING1B) physically associates with RPS24 (physical association). anti bait coimmunoprecipitation, epithelial cell, prostate gland, PMID 24457600
- RNF2 (RING1B) physically associates with RPS26 (physical association). anti bait coimmunoprecipitation, epithelial cell, prostate gland, PMID 24457600
- RNF2 (RING1B) physically associates with RPS3A (physical association). anti bait coimmunoprecipitation, epithelial cell, prostate gland, PMID 24457600
- RNF2 (RING1B) physically associates with RPS4Y1 (physical association). coimmunoprecipitation, epithelial cell, prostate gland, PMID 24457600
- RNF2 (RING1B) physically associates with RPS6KA4 (physical association). anti bait coimmunoprecipitation, epithelial cell, prostate gland, PMID 24457600
- RNF2 (RING1B) physically associates with RPS7 (physical association). anti bait coimmunoprecipitation, epithelial cell, prostate gland, PMID 24457600
- RNF2 (RING1B) physically associates with RPS8 (physical association). anti bait coimmunoprecipitation, epithelial cell, prostate gland, PMID 24457600
- RNF2 (RING1B) physically associates with RRP1 (physical association). anti bait coimmunoprecipitation, epithelial cell, prostate gland, PMID 24457600
- RNF2 (RING1B) physically associates with RRP1B (physical association). anti bait coimmunoprecipitation, epithelial cell, prostate gland, PMID 24457600
- RNF2 (RING1B) physically associates with RRP7A (physical association). anti bait coimmunoprecipitation, epithelial cell, prostate gland, PMID 24457600
- RNF2 (RING1B) physically associates with RRP8 (physical association). coimmunoprecipitation, epithelial cell, prostate gland, PMID 24457600
- RNF2 (RING1B) physically associates with RSL1D1 (physical association). anti bait coimmunoprecipitation, epithelial cell, prostate gland, PMID 24457600
- RNF2 (RING1B) physically associates with RUVBL1 (physical association). anti bait coimmunoprecipitation, epithelial cell, prostate gland, PMID 24457600
- RNF2 (RING1B) physically associates with RUVBL2 (physical association). anti bait coimmunoprecipitation, epithelial cell, prostate gland, PMID 24457600
- RNF2 (RING1B) physically associates with RYBP (physical association). anti bait coimmunoprecipitation, epithelial cell, prostate gland, PMID 24457600
- RNF2 (RING1B) physically associates with SAMHD1 (physical association). anti bait coimmunoprecipitation, epithelial cell, prostate gland, PMID 24457600
- RNF2 (RING1B) physically associates with SAP18 (physical association). coimmunoprecipitation, epithelial cell, prostate gland, PMID 24457600
- RNF2 (RING1B) physically associates with SART3 (physical association). anti bait coimmunoprecipitation, epithelial cell, prostate gland, PMID 24457600
- RNF2 (RING1B) physically associates with SCMH1 (physical association). anti bait coimmunoprecipitation, epithelial cell, prostate gland, PMID 24457600
- RNF2 (RING1B) physically associates with SCML2 (physical association). anti bait coimmunoprecipitation, epithelial cell, prostate gland, PMID 24457600
- RNF2 (RING1B) physically associates with SEC16A (physical association). anti bait coimmunoprecipitation, epithelial cell, prostate gland, PMID 24457600
- RNF2 (RING1B) physically associates with SEC22B (physical association). coimmunoprecipitation, epithelial cell, prostate gland, PMID 24457600
- RNF2 (RING1B) physically associates with SF3B1 (physical association). anti bait coimmunoprecipitation, epithelial cell, prostate gland, PMID 24457600
- RNF2 (RING1B) physically associates with SF3B2 (physical association). anti bait coimmunoprecipitation, epithelial cell, prostate gland, PMID 24457600
- RNF2 (RING1B) physically associates with SF3B3 (physical association). anti bait coimmunoprecipitation, epithelial cell, prostate gland, PMID 24457600
- RNF2 (RING1B) physically associates with SFXN1 (physical association). anti bait coimmunoprecipitation, epithelial cell, prostate gland, PMID 24457600
- RNF2 (RING1B) physically associates with SFXN2 (physical association). coimmunoprecipitation, epithelial cell, prostate gland, PMID 24457600
- RNF2 (RING1B) physically associates with SKP1 (physical association). anti bait coimmunoprecipitation, epithelial cell, prostate gland, PMID 24457600
- RNF2 (RING1B) physically associates with SLC25A10 (physical association). anti bait coimmunoprecipitation, epithelial cell, prostate gland, PMID 24457600
- RNF2 (RING1B) physically associates with SLC25A11 (physical association). anti bait coimmunoprecipitation, epithelial cell, prostate gland, PMID 24457600
- RNF2 (RING1B) physically associates with SLC25A22 (physical association). anti bait coimmunoprecipitation, epithelial cell, prostate gland, PMID 24457600
- RNF2 (RING1B) physically associates with SLC27A3 (physical association). coimmunoprecipitation, epithelial cell, prostate gland, PMID 24457600
- RNF2 (RING1B) physically associates with SMARCA4 (physical association). anti bait coimmunoprecipitation, epithelial cell, prostate gland, PMID 24457600
- RNF2 (RING1B) physically associates with SMARCA5 (physical association). anti bait coimmunoprecipitation, epithelial cell, prostate gland, PMID 24457600
- RNF2 (RING1B) physically associates with SMARCC1 (physical association). anti bait coimmunoprecipitation, epithelial cell, prostate gland, PMID 24457600
- RNF2 (RING1B) physically associates with SMARCD2 (physical association). anti bait coimmunoprecipitation, epithelial cell, prostate gland, PMID 24457600
- RNF2 (RING1B) physically associates with SMC1A (physical association). anti bait coimmunoprecipitation, epithelial cell, prostate gland, PMID 24457600
- RNF2 (RING1B) physically associates with SMC3 (physical association). anti bait coimmunoprecipitation, epithelial cell, prostate gland, PMID 24457600
- RNF2 (RING1B) physically associates with SNRNP200 (physical association). anti bait coimmunoprecipitation, epithelial cell, prostate gland, PMID 24457600
- RNF2 (RING1B) physically associates with SNRNP70 (physical association). anti bait coimmunoprecipitation, epithelial cell, prostate gland, PMID 24457600
- RNF2 (RING1B) physically associates with SNRPD1 (physical association). coimmunoprecipitation, epithelial cell, prostate gland, PMID 24457600
- RNF2 (RING1B) physically associates with SNRPD2 (physical association). anti bait coimmunoprecipitation, epithelial cell, prostate gland, PMID 24457600
- RNF2 (RING1B) physically associates with SNRPD3 (physical association). coimmunoprecipitation, epithelial cell, prostate gland, PMID 24457600
- RNF2 (RING1B) physically associates with SNRPN (physical association). anti bait coimmunoprecipitation, epithelial cell, prostate gland, PMID 24457600
- RNF2 (RING1B) physically associates with SON (physical association). anti bait coimmunoprecipitation, epithelial cell, prostate gland, PMID 24457600
- RNF2 (RING1B) physically associates with SPECC1 (physical association). anti bait coimmunoprecipitation, epithelial cell, prostate gland, PMID 24457600
- RNF2 (RING1B) physically associates with SPRR1A (physical association). anti bait coimmunoprecipitation, epithelial cell, prostate gland, PMID 24457600
- RNF2 (RING1B) physically associates with SPRR2A (physical association). anti bait coimmunoprecipitation, epithelial cell, prostate gland, PMID 24457600
- RNF2 (RING1B) physically associates with SRSF1 (physical association). anti bait coimmunoprecipitation, epithelial cell, prostate gland, PMID 24457600
- RNF2 (RING1B) physically associates with SRSF10 (physical association). coimmunoprecipitation, epithelial cell, prostate gland, PMID 24457600
- RNF2 (RING1B) physically associates with SRSF3 (physical association). anti bait coimmunoprecipitation, epithelial cell, prostate gland, PMID 24457600
- RNF2 (RING1B) physically associates with SRSF9 (physical association). anti bait coimmunoprecipitation, epithelial cell, prostate gland, PMID 24457600
- RNF2 (RING1B) physically associates with SSB (physical association). anti bait coimmunoprecipitation, epithelial cell, prostate gland, PMID 24457600
- RNF2 (RING1B) physically associates with SSRP1 (physical association). anti bait coimmunoprecipitation, epithelial cell, prostate gland, PMID 24457600
- RNF2 (RING1B) physically associates with STRBP (physical association). anti bait coimmunoprecipitation, epithelial cell, prostate gland, PMID 24457600
- RNF2 (RING1B) physically associates with SUGP2 (physical association). coimmunoprecipitation, epithelial cell, prostate gland, PMID 24457600
- RNF2 (RING1B) physically associates with SUPT16H (physical association). anti bait coimmunoprecipitation, epithelial cell, prostate gland, PMID 24457600
- RNF2 (RING1B) physically associates with SYNCRIP (physical association). anti bait coimmunoprecipitation, epithelial cell, prostate gland, PMID 24457600
- RNF2 (RING1B) physically associates with SYNE1 (physical association). anti bait coimmunoprecipitation, epithelial cell, prostate gland, PMID 24457600
- RNF2 (RING1B) physically associates with TAF15 (physical association). anti bait coimmunoprecipitation, epithelial cell, prostate gland, PMID 24457600
- RNF2 (RING1B) physically associates with TBL1XR1 (physical association). anti bait coimmunoprecipitation, epithelial cell, prostate gland, PMID 24457600
- RNF2 (RING1B) physically associates with TDRKH (physical association). anti bait coimmunoprecipitation, epithelial cell, prostate gland, PMID 24457600
- RNF2 (RING1B) physically associates with TECR (physical association). anti bait coimmunoprecipitation, epithelial cell, prostate gland, PMID 24457600
- RNF2 (RING1B) physically associates with TEX10 (physical association). anti bait coimmunoprecipitation, epithelial cell, prostate gland, PMID 24457600
- RNF2 (RING1B) physically associates with TFRC (physical association). anti bait coimmunoprecipitation, epithelial cell, prostate gland, PMID 24457600
- RNF2 (RING1B) physically associates with THEM6 (physical association). anti bait coimmunoprecipitation, epithelial cell, prostate gland, PMID 24457600
- RNF2 (RING1B) physically associates with THOC2 (physical association). anti bait coimmunoprecipitation, epithelial cell, prostate gland, PMID 24457600
- RNF2 (RING1B) physically associates with THOC6 (physical association). anti bait coimmunoprecipitation, epithelial cell, prostate gland, PMID 24457600
- RNF2 (RING1B) physically associates with THRAP3 (physical association). anti bait coimmunoprecipitation, epithelial cell, prostate gland, PMID 24457600
- RNF2 (RING1B) physically associates with TIAM2 (physical association). anti bait coimmunoprecipitation, epithelial cell, prostate gland, PMID 24457600
- RNF2 (RING1B) physically associates with TIMM50 (physical association). anti bait coimmunoprecipitation, epithelial cell, prostate gland, PMID 24457600
- RNF2 (RING1B) physically associates with TMED10 (physical association). coimmunoprecipitation, epithelial cell, prostate gland, PMID 24457600
- RNF2 (RING1B) physically associates with TPI1 (physical association). coimmunoprecipitation, epithelial cell, prostate gland, PMID 24457600
- RNF2 (RING1B) physically associates with TPM3 (physical association). anti bait coimmunoprecipitation, epithelial cell, prostate gland, PMID 24457600
- RNF2 (RING1B) physically associates with TRA2A (physical association). coimmunoprecipitation, epithelial cell, prostate gland, PMID 24457600
- RNF2 (RING1B) physically associates with TRAF2 (physical association). anti bait coimmunoprecipitation, epithelial cell, prostate gland, PMID 24457600
- RNF2 (RING1B) physically associates with TRIM14 (physical association). coimmunoprecipitation, epithelial cell, prostate gland, PMID 24457600
- RNF2 (RING1B) physically associates with TRIM24 (physical association). anti bait coimmunoprecipitation, epithelial cell, prostate gland, PMID 24457600
- RNF2 (RING1B) physically associates with TRIM25 (physical association). anti bait coimmunoprecipitation, epithelial cell, prostate gland, PMID 24457600
- RNF2 (RING1B) physically associates with TRIM26 (physical association). anti bait coimmunoprecipitation, epithelial cell, prostate gland, PMID 24457600
- RNF2 (RING1B) physically associates with TUBA1B (physical association). coimmunoprecipitation, epithelial cell, prostate gland, PMID 24457600
- RNF2 (RING1B) physically associates with TUBAL3 (physical association). coimmunoprecipitation, epithelial cell, prostate gland, PMID 24457600
- RNF2 (RING1B) physically associates with TUBB2A (physical association). coimmunoprecipitation, epithelial cell, prostate gland, PMID 24457600
- RNF2 (RING1B) physically associates with TUBB4B (physical association). anti bait coimmunoprecipitation, epithelial cell, prostate gland, PMID 24457600
- RNF2 (RING1B) physically associates with TUFM (physical association). anti bait coimmunoprecipitation, epithelial cell, prostate gland, PMID 24457600
- RNF2 (RING1B) physically associates with U2AF1 (physical association). anti bait coimmunoprecipitation, epithelial cell, prostate gland, PMID 24457600
- RNF2 (RING1B) physically associates with U2AF2 (physical association). anti bait coimmunoprecipitation, epithelial cell, prostate gland, PMID 24457600
- RNF2 (RING1B) physically associates with UACA (physical association). anti bait coimmunoprecipitation, epithelial cell, prostate gland, PMID 24457600
- RNF2 (RING1B) physically associates with UBTF (physical association). anti bait coimmunoprecipitation, epithelial cell, prostate gland, PMID 24457600
- RNF2 (RING1B) physically associates with UPF1 (physical association). anti bait coimmunoprecipitation, epithelial cell, prostate gland, PMID 24457600
- RNF2 (RING1B) physically associates with USMG5 (physical association). coimmunoprecipitation, epithelial cell, prostate gland, PMID 24457600
- RNF2 (RING1B) physically associates with USP7 (physical association). anti bait coimmunoprecipitation, epithelial cell, prostate gland, PMID 24457600
- RNF2 (RING1B) physically associates with UTP6 (physical association). anti bait coimmunoprecipitation, epithelial cell, prostate gland, PMID 24457600
- RNF2 (RING1B) physically associates with VCP (physical association). anti bait coimmunoprecipitation, epithelial cell, prostate gland, PMID 24457600
- RNF2 (RING1B) physically associates with VDAC3 (physical association). coimmunoprecipitation, epithelial cell, prostate gland, PMID 24457600
- RNF2 (RING1B) physically associates with VGF (physical association). anti bait coimmunoprecipitation, epithelial cell, prostate gland, PMID 24457600
- RNF2 (RING1B) physically associates with WDR12 (physical association). anti bait coimmunoprecipitation, epithelial cell, prostate gland, PMID 24457600
- RNF2 (RING1B) physically associates with WDR43 (physical association). anti bait coimmunoprecipitation, epithelial cell, prostate gland, PMID 24457600
- RNF2 (RING1B) physically associates with WDR46 (physical association). anti bait coimmunoprecipitation, epithelial cell, prostate gland, PMID 24457600
- RNF2 (RING1B) physically associates with WIZ (physical association). anti bait coimmunoprecipitation, epithelial cell, prostate gland, PMID 24457600
- RNF2 (RING1B) physically associates with XPO1 (physical association). coimmunoprecipitation, epithelial cell, prostate gland, PMID 24457600
- RNF2 (RING1B) physically associates with XRCC5 (physical association). anti bait coimmunoprecipitation, epithelial cell, prostate gland, PMID 24457600
- RNF2 (RING1B) physically associates with YAF2 (physical association). anti bait coimmunoprecipitation, epithelial cell, prostate gland, PMID 24457600
- RNF2 (RING1B) physically associates with YBX1 (physical association). anti bait coimmunoprecipitation, epithelial cell, prostate gland, PMID 24457600
- RNF2 (RING1B) physically associates with YTHDF1 (physical association). anti bait coimmunoprecipitation, epithelial cell, prostate gland, PMID 24457600
- RNF2 (RING1B) physically associates with YTHDF2 (physical association). anti bait coimmunoprecipitation, epithelial cell, prostate gland, PMID 24457600
- RNF2 (RING1B) physically associates with YY1 (physical association). anti bait coimmunoprecipitation, epithelial cell, prostate gland, PMID 24457600
- RNF2 (RING1B) physically associates with ZC3H15 (physical association). coimmunoprecipitation, epithelial cell, prostate gland, PMID 24457600
- RNF2 (RING1B) physically associates with ZC3H4 (physical association). anti bait coimmunoprecipitation, epithelial cell, prostate gland, PMID 24457600
- RNF2 (RING1B) physically associates with ZC3HAV1 (physical association). anti bait coimmunoprecipitation, epithelial cell, prostate gland, PMID 24457600
- RNF2 (RING1B) physically associates with ZC3HAV1L (physical association). coimmunoprecipitation, epithelial cell, prostate gland, PMID 24457600
- RNF2 (RING1B) physically associates with ZFP91 (physical association). anti bait coimmunoprecipitation, epithelial cell, prostate gland, PMID 24457600
- RNF2 (RING1B) physically associates with ZFR (physical association). anti bait coimmunoprecipitation, epithelial cell, prostate gland, PMID 24457600
- RNF2 (RING1B) physically associates with ZNF326 (physical association). anti bait coimmunoprecipitation, epithelial cell, prostate gland, PMID 24457600
- RNF2 (RING1B) physically associates with ZNF512 (physical association). anti bait coimmunoprecipitation, epithelial cell, prostate gland, PMID 24457600
- SUZ12 physically associates with RNF2 (physical association). anti bait coimmunoprecipitation, epithelial cell, prostate gland, PMID 24457600